Taselisib (USAN/INN)
KEGG drug D11774

Properties
* Formula: C24H28N8O2
* Exact mass: 460.2335
* Mol weight: 460.53

Efficacy
* Antineoplastic, Phosphatidylinositol 3-kinase inhibitor

Targets
* PIK3C

Pathways of the targets
* PI3K-Akt signaling pathway (hsa04151)
* Pathways in cancer (hsa05200)

Class
* Antineoplastic
* DG03139  PI3K inhibitor

Classification
* Drug groups > Antineoplastic > DG03139  PI3K inhibitor
* Target-based classification of drugs > Enzymes > Transferases (EC2) > Phosphotransferase > PIK3C

Cross-references
* CAS: 1282512-48-4
* PubChem: 405226640
* PDB-CCD: 799[PDBj]
